(12Z,15Z,18Z,21Z,24Z,27Z)-triacontahexaenoyl-CoA + malonyl-CoA + H(+) = 3-oxo-(14Z,17Z,20Z,23Z,26Z,29Z)-dotriacontahexaenoyl-CoA + CO2 + CoA
Rhea reaction RHEA:36979

Participants:
- (12Z,15Z,18Z,21Z,24Z,27Z)-triacontahexaenoyl-CoA [(12Z,15Z,18Z,21Z,24Z,27Z)-triacontahexaenoyl-CoA(4−)]: CHEBI:74315; formula C51H78N7O17P3S, charge -4; SMILES CC/C=C\C/C=C\C/C=C\C/C=C\C/C=C\C/C=C\CCCCCCCCCCC(=O)SCCNC(=O)CCNC(=O)[C@H](O)C(C)(C)COP(=O)([O-])OP(=O)([O-])OC[C@H]1O[C@@H](n2cnc3c(N)ncnc32)[C@H](O)[C@@H]1OP(=O)([O-])[O-]
- malonyl-CoA [malonyl-CoA(5−)]: CHEBI:57384; formula C24H33N7O19P3S, charge -5; SMILES CC(C)(COP(=O)([O-])OP(=O)([O-])OC[C@H]1O[C@@H](n2cnc3c(N)ncnc32)[C@H](O)[C@@H]1OP(=O)([O-])[O-])[C@@H](O)C(=O)NCCC(=O)NCCSC(=O)CC(=O)[O-]
- H(+) [hydron]: CHEBI:15378; formula H, charge 1; SMILES [H+]
- 3-oxo-(14Z,17Z,20Z,23Z,26Z,29Z)-dotriacontahexaenoyl-CoA [(14Z,17Z,20Z,23Z,26Z,29Z)-3-oxodotriacontahexaenoyl-CoA(4−)]: CHEBI:74316; formula C53H80N7O18P3S, charge -4; SMILES CC/C=C\C/C=C\C/C=C\C/C=C\C/C=C\C/C=C\CCCCCCCCCCC(=O)CC(=O)SCCNC(=O)CCNC(=O)[C@H](O)C(C)(C)COP(=O)([O-])OP(=O)([O-])OC[C@H]1O[C@@H](n2cnc3c(N)ncnc32)[C@H](O)[C@@H]1OP(=O)([O-])[O-]
- CO2 [carbon dioxide]: CHEBI:16526; formula CO2, charge 0; SMILES O=C=O
- CoA [coenzyme A(4−)]: CHEBI:57287; formula C21H32N7O16P3S, charge -4; SMILES CC(C)(COP(=O)([O-])OP(=O)([O-])OC[C@H]1O[C@@H](n2cnc3c(N)ncnc32)[C@H](O)[C@@H]1OP(=O)([O-])[O-])[C@@H](O)C(=O)NCCC(=O)NCCS
Reaction SMILES (left to right): CC/C=C\C/C=C\C/C=C\C/C=C\C/C=C\C/C=C\CCCCCCCCCCC(=O)SCCNC(=O)CCNC(=O)[C@H](O)C(C)(C)COP(=O)([O-])OP(=O)([O-])OC[C@H]1O[C@@H](N2C=NC3=C2N=CN=C3N)[C@H](O)[C@@H]1OP(=O)([O-])[O-].CC(C)(COP(=O)([O-])OP(=O)([O-])OC[C@H]1O[C@@H](N2C=NC3=C2N=CN=C3N)[C@H](O)[C@@H]1OP(=O)([O-])[O-])[C@@H](O)C(=O)NCCC(=O)NCCSC(=O)CC(=O)[O-].[H+]>>CC/C=C\C/C=C\C/C=C\C/C=C\C/C=C\C/C=C\CCCCCCCCCCC(=O)CC(=O)SCCNC(=O)CCNC(=O)[C@H](O)C(C)(C)COP(=O)([O-])OP(=O)([O-])OC[C@H]1O[C@@H](N2C=NC3=C2N=CN=C3N)[C@H](O)[C@@H]1OP(=O)([O-])[O-].O=C=O.CC(C)(COP(=O)([O-])OP(=O)([O-])OC[C@H]1O[C@@H](N2C=NC3=C2N=CN=C3N)[C@H](O)[C@@H]1OP(=O)([O-])[O-])[C@@H](O)C(=O)NCCC(=O)NCCS
Status: approved, chemically balanced.
Gene Ontology function: GO:0009922 fatty acid elongase activity
Specific form of: a very-long-chain acyl-CoA + malonyl-CoA + H(+) = a very-long-chain 3-oxoacyl-CoA + CO2 + CoA (RHEA:32727)

Enzymes curated in Swiss-Prot (4 proteins, 4 organisms):
- Homo sapiens (Human): ELOVL4, Very long chain fatty acid elongase 4 (Q9GZR5; physiological direction left-to-right; curator inference; PMID:23479632)
- Macaca fascicularis (Crab-eating macaque) (Cynomolgus monkey): ELOVL4, Very long chain fatty acid elongase 4 (Q95K73; physiological direction left-to-right; by similarity)
- Macaca mulatta (Rhesus macaque): ELOVL4, Very long chain fatty acid elongase 4 (Q3S8M4; physiological direction left-to-right; by similarity)
- Mus musculus (Mouse): Elovl4, Very long chain fatty acid elongase 4 (Q9EQC4; physiological direction left-to-right; curator inference; PMID:22158834)

Literature: PMID:22158834
